Pharmacologic Reprogramming Designed to Induce a Warburg Effect in Porcine Fetal Fibroblasts Alters Gene Expression and Quantities of Metabolites from Conditioned Media Without Increased Cell Proliferation
Pharmacologic Reprogramming Designed to Induce a Warburg Effect in Porcine Fetal Fibroblasts Alters Gene Expression and Quantities of Metabolites from Conditioned Media Without Increased Cell Proliferation. Bethany R. Mordhorst, et al. Cell Reprogram. 2018 Feb 1;20(1):38-48. PMC5804098, F4

Influence of CPI and PS48 treatment on gene expression and metabolite quantities in Warburg effect-related metabolic pathways in porcine fetal fibroblasts. Enzymes are in italic font and metabolites are in purple hexagons. The genes that were significantly impacted in fibroblasts treated with CPI and PS48 are in red font. Metabolites that were significantly impacted are outlined in red. This figure was modeled and adapted based on figures created by Vander Heiden et al. () and Amelio et al. (). Black arrows represent forward possible directions for metabolites and roles of enzymes. Red arrows indicate inhibitory roles of enzymes and CPI. Green arrow depicts PS48 stimulation of the PI3K/AKT pathway.

Automatic matches of the figure's words to Homo sapiens gene names (unchecked): PHGDH, PSAT1, PSPH, PCK2, TIGAR
